Pathway figure: The Calvin cycle and photorespiration pathway
Paper: The arabidopsis cyclic nucleotide interactome. Lara Donaldson, et al. Cell Commun Signal. 2016;14:10. PMC4865018, F3
Text mining of the figure suggests these Homo sapiens genes: C2, SHMT1, SHMT2, HAO1, SLC7A2, GIT2, TRPV5, TXK

Caption: The Calvin cycle and photorespiration pathway. The CNBP candidates are depicted in red font. Additional photorespiratory enzymes that were pulled down during the affinity purification procedure but excluded during the stringent elimination process (Table S2) are shown in blue font, where SAGT is ALANINE: GLYOXYLATE AMINOTRANSFERASE and CAT2 is CATALASE 2. The Calvin cycle and photorespiration pathway are connected by the dual-functioning enzyme RUBISCO shown in green. The CNBP candidate CA1 interconverts soluble HCO3− to gaseous CO2 and controls the supply of CO2 to RUBISCO and regulates stomatal closure through HCO3− effects on anion channels thereby further affecting the supply of CO2 to the plant. The CNBP candidates PGK1, GAPB and TKL are enzymes in the Calvin cycle. PGK1 and GAPB convert Ribulose-1, 5-bisphosphate (RuBP) into the triose phosphate, D-glyceraldehyde-3-phosphate which can feed into sucrose and starch biosynthesis. TKL is involved in the regeneration of RuBP and significantly controls carbon flux through the Calvin cycle. The CNBP candidates GOX1 and SHMT1 are enzymes in the photorespiration pathway. GOX1 catalyses the conversion of glycolate to glyoxylate with the concomitant release of H2O2 as a by-product. SHMT1 converts two molecules of glycine to serine, CO2, NH3 and NADH. This CO2 can feedback into the Calvin cycle while NH3 can feed into nitrogen assimilation
